Caption: Pathway analysis of the proteins co-expressed with KRT80 in colorectal cancer. A total of 112 co-expressed proteins with absolute Spearman's r≥0.4 were loaded into the Reactome database for pathway analysis. The figure shows a genome-wide overview of the results of pathway analysis. Reactome pathways are arranged in a hierarchy. Each step away from the center represents the next level lower in the pathway hierarchy. The yellow color denotes that the proteins co-expressed with KRT80 were significantly enriched in that pathway (P<0.05), whereas light grey signifies pathways that were not significantly enriched. KRT80, Keratin 80.
Paper: Small interfering RNA-mediated knockdown of KRT80 suppresses colorectal cancer proliferation. Jiatian Lin, et al. Exp Ther Med. 2020 Dec;20(6):176. PMC7579811, F6
Pathway figure: The proteins co-expressed with KRT80 in colorectal cancer
